Protein complexes predicted from mass spectrometry experiments, hu.MAP 3.0, confidence level 1 of 6 (1 is the highest)
Organism: Homo sapiens

Complex 00320.1: ST6GAL1, ARFGEF3
Complex 00321.1: PREP, CARHSP1
Complex 00322.1: GPRC5D, SELENON
Complex 00323.1: CCDC89, KIF20B
Complex 00324.1: PRR20C, EXOC3L2, SIAH1, JSRP1
Complex 00325.1: LMNA, LMNB1, LMNB2
Complex 00326.1: KATNA1, KATNB1
Complex 00327.1: MGAT5B, PLEKHM3, NTAN1
Complex 00328.1: CLRN2, CA12, UBB, ELMOD2
Complex 00329.1: TRAFD1, TBX3, GET3, UBL4A, APOL2
Complex 00330.1: KITLG, CAMK1
Complex 00331.1: UBB, OR10S1, OR5M8, ZFAND2B
Complex 00332.1: ACOT8, MELTF, SLC25A16
Complex 00333.1: SLC25A35, LPAR4
Complex 00334.1: FKTN, RXYLT1
Complex 00335.1: IDE, HOXC9
Complex 00336.1: GLO1, MROH9
Complex 00337.1: ZNF688, GTF3C4
Complex 00338.1: KPRP, ST8SIA1
Complex 00339.1: GLRX5, BOLA1
Complex 00340.1: KRIT1, ITGB1BP1, PPEF1, CCM2, TLNRD1
Complex 00341.1: P2RX6, KLK9
Complex 00342.1: CDH16, IL6R, FANCL
Complex 00343.1: RNF144A, UBE2G1
Complex 00344.1: SORBS3, SLC39A1
Complex 00345.1: UNC119B, SPDEF, UNC119, CYS1, RNF34, RSPRY1, PSKH2, CFAP74, PALD1, LZTS1
Complex 00346.1: KCNA6, VAT1
Complex 00347.1: RBM25, SRSF11, JMJD6, PHRF1, PUF60
Complex 00348.1: OR5H1, ATP5MC2
Complex 00349.1: PTBP3, PTBP1, TRIM25, PTBP2
Complex 00350.1: NSG1, DEFB129
Complex 00351.1: LARGE1, PLAUR, LAMB3, NUBPL
Complex 00352.1: CWF19L2, XAB2
Complex 00353.1: ILDR2, SLITRK6, PCDHGC4
Complex 00354.1: AMY2A, AMY2B, ZNF843
Complex 00355.1: CACNB4, CACNB3, CACNB2, CBARP
Complex 00356.1: PSMA7, PSMG1, PSMB1, PSMA1, PSMA2, PSMA3, PSMA4, PSMB8, PSMB9, PSMA5, PSMB4, PSMB6, PSMB5, PSMB10, PSMB3, PSMB2, PSMA6, PSME3, PSME1, PSME4, AKIRIN2, PSMG4, PSMA8, PSMF1, PSMG2, PSMB7, PSMG3, PSME3IP1, AKIRIN1, RNF181, PSME2, POMP, FBXO7
Complex 00357.1: RFTN1, ATG2A, UBTD1, WDR45
Complex 00358.1: RXRB, NR1H4
Complex 00359.1: IFNW1, BST2
